Reaction catalysed:
- dimethyl sulfide + S-adenosyl-L-methionine = trimethylsulfonium + S-adenosyl-L-homocysteine
Rhea reactions: dimethyl sulfide + S-adenosyl-L-methionine = trimethylsulfonium + S-adenosyl-L-homocysteine (RHEA:19613)

Swiss-Prot proteins (4 in 4 organisms):
- Homo sapiens (Human): INMT (O95050)
- Mus musculus (Mouse): Inmt (P40936)
- Oryctolagus cuniculus (Rabbit): INMT (O97972)
- Pongo abelii (Sumatran orangutan) (Pongo pygmaeus abelii): INMT (Q5RFR7)

This is EC 2.1.1.96, thioether S-methyltransferase.
Class: Transferases (EC 2.-.-.-) > Transferring one-carbon groups (EC 2.1.-.-) > Methyltransferases (EC 2.1.1.-)
Comments:
- Also acts on dimethyl selenide, dimethyl telluride, diethyl sulfide, 1,4-dithiane and many other thioethers.
